# NPBW1 receptor
Class: G protein-coupled receptor
Family: Neuropeptide W/neuropeptide B receptors
Genes: human NPBWR1; mouse Npbwr1; rat Npbwr1

Ligands:
Endogenous: des-Br-neuropeptide B-23 [NPB] (agonist, full agonist; pIC50 8.8; human; PMID 12401809, 12118011)
Endogenous: des-Br-neuropeptide B-29 [NPB] (agonist, full agonist; pIC50 9.5; human; PMID 12401809, 12118011)
Endogenous: neuropeptide B-29 [NPB] (agonist, full agonist; pIC50 9.5; human; PMID 12118011)
Endogenous: neuropeptide W-23 [NPW] (agonist, full agonist; pIC50 10.0; human; PMID 12130646)
Endogenous: neuropeptide W-30 [NPW] (agonist, full agonist; pIC50 10.6; human; PMID 12130646)
Ava3 (agonist, full agonist, selective; pKi 9.4-9.4; human; PMID 17486669)
Ava5 (agonist, full agonist, selective; pKi 8.8-9.0; human; PMID 17486669)
[125I]NPW-23 (human) (agonist; pKd 9.4; human; PMID 15261118)
[125I]NPW-23 (human) (agonist, full agonist; pKd 9.4; rat; PMID 15261118)
[125I][Tyr11]des-Br-NPB-23 (agonist, full agonist; pKd 10.4; human; PMID 12118011)

Rank order of potency: neuropeptide B-29 > neuropeptide B-23 > neuropeptide W-23 > neuropeptide W-30 (Human)
Rank order of potency: neuropeptide B-29 > neuropeptide B-23 > neuropeptide W-23 > neuropeptide W-30 (Mouse)
Rank order of potency: neuropeptide B-29 > neuropeptide B-23 > neuropeptide W-23 > neuropeptide W-30 (Rat)